GroP-Glc2DAG
KEGG glycan G13183
Also called: GroP-DiGlc-DAG; (DAG)1 (Glc)2 (Gro)1 (P)1

[Properties]
- Composition: (DAG)1 (Glc)2 (Gro)1 (P)1

[Pathways]
- Teichoic acid biosynthesis (map00552)

[Comment]
- Same as: C06041

[References]
- Hesser AR et al. Lipoteichoic acid polymer length is determined by competition between free starter units. Proc Natl Acad Sci U S A 117:29669-29676 (2020) PMID:33172991
- Reichmann NT and Grundling A. Location, synthesis and function of glycolipids and polyglycerolphosphate lipoteichoic acid in Gram-positive bacteria of the phylum Firmicutes. FEMS Microbiol Lett 319:97-105 (2011) PMID:21388439
